M826
Type: synthetic organic

Targets:
1. Caspase 1 [CASP1] (inhibitor, inhibition; pIC50 7.3; human; PMID 15686936)
2. Caspase 3 [CASP3] (inhibitor, inhibition; pKi 8.3; human; PMID 15686936)
3. Caspase 4 [CASP4] (inhibitor, inhibition; pIC50 6.5; human; PMID 15686936)
4. Caspase 5 [CASP5] (inhibitor, inhibition; pIC50 6.7; human; PMID 15686936)
5. Caspase 7 [CASP7] (inhibitor, inhibition; pIC50 7.9; human; PMID 15686936)